Pathway figure: Bile acids (BAs) regulate cancers via the farnesoid X receptor (FXR)
Paper: Pharmacological Mechanisms of Bile Acids Targeting the Farnesoid X Receptor. Youchao Qi, et al. Int J Mol Sci. 2024 Dec;25(24). PMC11727972, F6
Text mining of the figure suggests these Homo sapiens genes: RUNX2, MMP7, EGFR, MTOR, JAK2, STAT3, SOCS3, SRC, MUC4

Caption: Bile acids (BAs) regulate cancers via the farnesoid X receptor (FXR). In breast cancer research, chenodeoxycholic acid (CDCA) has potently augmented runt-related transcription factor 2 (RUNX2) levels by triggering farnesoid X receptor (FXR) activation (down-solid black arrow), subsequently enhancing the synthesis of both bone sialoprotein (BSP) and osteopontin (OPN) (down-solid black arrow), thereby promoting the progression of the disease (up-solid red arrow). In colon cancer, CDCA markedly enhanced the expression levels of both matrix metalloproteinase 7 (MMP7) and the epidermal growth factor receptor (EGFR) (down-solid black arrow). Initially, the activated EGFR was found to promote the progression of colon cancer by engaging the Ras-Raf1-MAPK kinase 1/2 (MEK1/2)–extracellular signal-regulated kinase 1/2 (ERK1/2) signaling cascade (down-solid black arrow). Thereafter, it was revealed to contribute to the disease’s advancement through the phosphatidylinositol 3-kinase (PI3K)–protein kinase B (AKT)–mammalian target of rapamycin (mTOR) pathway (down-solid black arrow). Additionally, the activation of the EGFR was observed to facilitate the progression of colon cancer by modulating the c-Jun N-terminal kinase (JNK)–signal transducer and activator of the transcription (STATs) signaling pathway (down-solid black arrow). In liver cancer research, obeticholic acid (OCA) has been found to reduce interleukin-1β (IL-1β) and interleukin-6 (IL-6) secretion, thereby decelerating cancer progression (down-solid black arrow), which is attributed to the inhibition of the Janus kinase 2 (JAK2)–signal transducer and activator of transcription 3 (STAT3)–suppressor of cytokine signaling 3 (SOCS3) signaling pathway induced by FXR activation (down-solid black arrow). In pancreatic cancer, both deoxycholic acid (DCA) and CDCA markedly activated the FXR, orchestrating the Src-focal adhesion kinase (FAK)–c-JUN-mucin 4 (MUC4) signaling pathway (down-solid black arrow), and thereby contributing to the progression of pancreatic cancer (up-solid red arrow). Abbreviations: AKT, protein kinase B; BAs, bile acids; BSP, bone sialoprotein; CDCA, chenodeoxycholic acid; DCA, deoxycholic acid; ERK1/2, extracellular signal-regulated kinase 1/2; EGFR, epidermal growth factor receptor; FXR, farnesoid X receptor; FAK, focal adhesion kinase; IL-1β, interleukin-1β; IL-6, interleukin-6; JAK2, janus kinase 2; JNK, c-Jun N-terminal kinase; MMP7, matrix metallo proteinase-7; MEK1/2, MAPK kinase 1/2; MUC4, membrane mucin-4; mTOR, mammalian target of rapamycin; OCA, obeticholic acid; PI3K, phosphatidylinositol 3-kinase; RUNX2, transcription factor runt-related protein 2; SOCS3, suppressor of cytokine signaling-3; STATs, signal transducer and activator of transcriptions; STAT3, signal transducer and activator of transcription 3. Note: the symbol ⊕ denotes an upregulation, while the symbol ㊀ indicates a downregulation
